arachidonate (Homo sapiens): relations recorded in Recon X
The pairs below are inferred automatically from reactions and complexes. Any citations are for those, not for the pair itself.

arachidonate is produced from 11-peroxy-5Z,8Z,12E,14Z-eicosatetraenoate [PMID 2123555]; 2-arachidonoylglycerol [PMID 7295321, 11470505, 11585048, 12023533, 16116451, 18096503]; 9-peroxy-5Z,7E,11Z,14Z-eicosatetraenoate [PMID 2123555]; adenosine 5'-monophosphate [PMID 15292367]; anandamide [PMID 10610717, 11585048, 12023533, 12060782, 15655246, 17015445 and 1 more]; arachidonoyl-CoA(4-) [PMID 15292367].
arachidonate is used to produce 11,12-EET [PMID 8651708]; 11-peroxy-5Z,8Z,12E,14Z-eicosatetraenoate [PMID 2123555]; 12 Hydroxy arachidonic acid [PMID 2574990, 11996015, 15579107]; 14,15-EET [PMID 7625847, 8631948, 8651708, 8913342, 9866708, 11451964 and 1 more]; 15(S)-HPETE(1-) [PMID 11839751]; 2-arachidonoylglycerol [PMID 11585048, 12023533]; 5(S)-HPETE(1-) [PMID 2829172]; 5,6-EET [PMID 8631948, 8651708, 8913342, 11451964, 15258110]; 8,9-EET [PMID 7625847, 8631948, 8651708, 8913342, 9866708, 11451964 and 1 more]; 9-peroxy-5Z,7E,11Z,14Z-eicosatetraenoate [PMID 2123555]; FAD [PMID 8651708]; adenosine 5'-monophosphate [PMID 8584017, 15292367]; anandamide [PMID 11585048, 12023533, 12060782]; arachidonoyl-CoA(4-) [PMID 6151837, 8584017, 10092594, 11889465, 12525535, 15292367 and 1 more]; prostaglandin H2(1-) [PMID 1907252, 14511332].
arachidonate reacts with coenzyme A(4-) [PMID 6151837, 8584017, 10092594, 11889465, 12525535, 15292367 and 1 more]; ethanolaminium(1+) [PMID 11585048, 12023533, 12060782]; glycerol [PMID 11585048, 12023533]; superoxide [PMID 2123555].